A biochemical reaction

## Equation
Acetoacetyl-CoA + Acetate <=> Acetoacetate + Acetyl-CoA

## Compounds
* Acetyl-CoA (C00024, C23H38N7O17P3S)
* Acetate (C00033, C2H4O2)
* Acetoacetate (C00164, C4H6O3)
* Acetoacetyl-CoA (C00332, C25H40N7O18P3S)

## Substrate-product pairs
* Acetyl-CoA / Acetate (RC00012)
* Acetoacetate / Acetoacetyl-CoA (RC00014)

## Pathways
* Butanoate metabolism (map00650)
* Metabolic pathways (map01100)

This reaction is acetoacetyl-CoA:acetate CoA-transferase.
KEGG reaction R01359

## Enzymes
* acetate CoA-transferase (EC 2.8.3.8)

## Orthologs
* acetate CoA/acetoacetate CoA-transferase alpha subunit (atoD, K01034): E. coli atoD
* acetate CoA/acetoacetate CoA-transferase beta subunit (atoA, K01035): E. coli atoA
* acetate CoA-transferase (ydiF, K19709): E. coli ydiF

## Cross-references
* RHEA: 27809
